Organism: Homo sapiens

Regulation collected from pathway and interaction resources:
1. AR (Androgen receptor) regulates transcription of [this gene product] [HTRIdb; PMID 20610535]
2. hsa-let-7b-5p targets the mRNA of [this gene product] [miRTarBase; PMID 36643646]
3. Binding partners, no direction known: GNB1 [HINT, HPRD, IntAct, Lit-BM-17; PMID 12782285, 33961781, 35271311, 8636150, 25416956, 19168127]; GNB2 [HINT, HPRD, Lit-BM-17; PMID 33961781, 8636150, 19168127, 19376773]; GNB3 [HINT, HPRD, Lit-BM-17; PMID 22940628, 33961781, 8636150, 19168127]; GNB4 [HINT, HPRD, Lit-BM-17; PMID 12782285, 33961781, 8636150]; GNB5 [HINT, HPRD; PMID 33961781, 8636150]

Intercellular roles and location: intracellular, plasma membrane

Target: GNG5
Identifier: P63218
Protein name: Guanine nucleotide-binding protein G(I)/G(S)/G(O) subunit gamma-5